Organism: Chloroflexia
Source: RegPrecise 3
Regulator type: Transcription factor
Regulation mode: repressor
Genomes: Herpetosiphon aurantiacus ATCC 23779 (6 genes); Chloroflexus aggregans DSM 9485 (6 genes); Roseiflexus sp. RS-1 (6 genes); Roseiflexus castenholzii DSM 13941 (6 genes); Chloroflexus sp. Y-400-fl (6 genes)
Most common sites: TTAGCACTCCTCGGCCAAGAGTGCTAA, TTAGCACTCTCGCCACGATTTTGCTAA, TTAGCACTCTCAACCCAAGAGTGATAA, TTAGCACTCATCACAGTAGATTGCTAA, TTAGCACTCTCGCCTCACGAGTGCTAA, TTAGCACTCAGTTTCGACGAGTGCTAA

Regulated gene orthologs, most conserved first:
- hrcA (Heat-inducible transcription repressor HrcA): 5 of 5 genomes (Haur_0438, Cagg_2696, RoseRS_3462, Rcas_4390, Chy400_2238)
- grpE (Heat shock protein GrpE): 5 of 5 genomes (Haur_0439, Cagg_2695, RoseRS_3461, Rcas_4391, Chy400_2237)
- dnaK (Chaperone protein DnaK): 5 of 5 genomes (Haur_0440, Cagg_2694, RoseRS_3460, Rcas_4392, Chy400_2236)
- dnaJ (Chaperone protein DnaJ): 5 of 5 genomes (Haur_0441, Cagg_2693, RoseRS_3459, Rcas_4393, Chy400_2235)
- groES (Heat shock protein 60 family co-chaperone GroES): 5 of 5 genomes (Haur_3678, Cagg_0489, RoseRS_4130, Rcas_1212, Chy400_2961)
- groEL (Heat shock protein 60 family chaperone GroEL): 5 of 5 genomes (Haur_3679, Cagg_0488, RoseRS_4131, Rcas_1211, Chy400_2960)

Regulog: HrcA - Chloroflexia
Biological process: Heat shock response
Effector: Heat shock
Regulator family: HrcA
